# Butyl parahydroxybenzoate (JP18)
KEGG drug D01420
Also called: Butylparaben (NF)

Properties
Formula: C11H14O3
Exact mass: 194.0943
Mol weight: 194.23

Efficacy
Pharmaceutic aid (antifungal)

Classification
Drugs listed in the Japanese Pharmacopoeia > Chemicals

Cross-references
CAS: 94-26-8
PubChem: 7848483
PDB-CCD: 27K[PDBj]
LigandBox: D01420
NIKKAJI: J2.842H
